A compound

## Properties
* Formula: C10H5Cl9
* Exact mass: 439.7588
* Mol weight: 444.21

## Classification
* Endocrine disrupting compounds > Pesticides and herbicides > Organochlorine pesticides

The compound described above: trans-Nonachlor
KEGG compound C18145

## Cross-references
* CAS: 39765-80-5
* PubChem: 96024362
* ChEBI: 81540
* PDB-CCD: 3WG[PDBj]
* J-GLOBAL: J653.361B
